Comparison of sensitivity profiles from environmental to genetic perturbations
Broad metabolic sensitivity profiling of a prototrophic yeast deletion collection. Benjamin VanderSluis, et al. Genome Biol. 2014;15(4):R64-R64. PMC4053978, F7

Comparison of sensitivity profiles from environmental to genetic perturbations. High dimensional sensitivity information for mutants in threonine biosynthetic pathway (circled in red) were obtained from SGA experiments []. These profiles correlate with the sensitivity profile obtained in this study when strains are grown on galactose:urea. This suggests a correspondence between the internal states of the cells when grown in a specific environment, and when subjected to a specific genetic perturbation. For example, hom2Δ, hom3Δ, hom6Δ, and thr4Δ mutants would all be expected to accumulate aspartate because these mutants shut down a major metabolic shunt for aspartate. The phenotypic similarity in genetic interaction space between these mutants and growth on galactose:urea suggests that growth on galactose:urea may cause the internal accumulation of aspartate or some other metabolic intermediate unique to the hom2Δ, hom3Δ, hom6Δ, and thr4Δ mutants.
